TAS2R60 (Homo sapiens): relations recorded in Comparative Toxicogenomics Database
Pathway Commons computed the links between genes from records about chemicals. Many just mean that two genes share a chemical or a treatment in the cited papers.

TAS2R60 is affected by 2-palmitoylglycerol [PMID 37199045]; CGP 52608 [PMID 28238834]; aldehyde [PMID 25014914]; benzo[a]pyrene [PMID 27901495]; silicon dioxide [PMID 25895662]; valproic acid [PMID 29154799].
TAS2R60 is in a complex with RORA.